Organism: Homo sapiens

Regulation collected from pathway and interaction resources:
Signalling regulators without a cited paper, each activates [this gene product]: EPO [Wang]
Binding partners, no direction known: DDX39A [HINT, HPRD, IntAct, Lit-BM-17; PMID 15338056, 17196963, 30217970, 33961781, 16189514, 25416956]; DDX39B [BioGRID, HINT, HPRD, HuRI, IntAct, SPIKE; PMID 37578863, 15338056, 33961781, 35271311, 14667819, 32296183]

Intercellular roles and location: intracellular

Target: SARNP
Identifier: P82979
Protein name: SAP domain-containing ribonucleoprotein